# Leiomyosarcoma, Myxoid
Organism: Homo sapiens
Source: DisGeNet, disease

Members (5):
1. CSF3, DMD, HMGA1, PTGS2, USP18